Complement activation, classical pathway
Mus musculus pathway, WikiPathways WP200
This pathway was inferred from Homo sapiens pathway WP545(r21826)] with a 64% conversion rate.
Classified as: classical complement pathway

Interactions (the order is not curated; it follows the arrows of the diagram):
1. C1r (C1ra) -> C1 complex (with C1s (C1s1), (C1qb, C1qa, C1qc))
2. C1 complex -> (C4b, C4a) (inhibited by Daf1 (Cd55))
3. Masp1 -> C4a
4. Masp1 -> C2
5. C2 -> C3
6. C3 -> Hc
7. Hc -> C6
8. C6 -> C7 [cytoplasm]
9. C7 [cytoplasm] -> (C8a, C8b)
10. (C8a, C8b) -> C9 [cytoplasm]
11. C4b [cytoplasm] -> C2
12. H₂O -> Ions [cytoplasm] (dashed line)
13. Ions [cytoplasm] -> H₂O (dashed line)

Genes and proteins (17): C1s1, C1qb, C1ra, C1qa, C1qc, C8a, Masp1, C2, C3, C9, C8b, C6, C4b, Cd55, C4a, C7, Hc

Metabolites: H₂O

Diagram labels: Plasma Membrane; antigen/antibody complex; aggregated IgG, IgM-antigen complex, polyanions, RNA, DNA lipopolysaccharides; Cytoplasm; Complex Formation
Notes on components:
- C1qa: update: C1QA HUMAN
- C1qc: update C1QC HUMAN